Pathway figure: Diagram of synthetic procedures and antitumor mechanisms of siXkr8-FNG/PhenPt
Paper: Nucleic acid-based delivery system delivering platinum drugs cooperates with siRNA for potentiated chemo-immunotherapy by reducing phosphatidylserine exposure and activating the cGAS–STING pathway. Jianqin Yan, et al. Acta Pharm Sin B. 2025 Oct;15(10). PMC12541582, S1
Possible Homo sapiens genes, matched automatically to the figure's text: XKR8, CGAS, IL10, IL1A, IL1B, STING1, IRF3, TBK1, ADHFE1

Caption: Diagram of synthetic procedures and antitumor mechanisms of siXkr8-FNG/PhenPt. (A) Illustrations of synthetic procedures of siXkr8-FNG/PhenPt. (B) Schematic illustration of siRNA-mediated tetrahedral framework nucleic acid nanogel reduces phosphatidylserine exposure and activates the cGAS–STING pathway for potentiated chemo-immunotherapy
